RPRM (Homo sapiens): relations recorded in Comparative Toxicogenomics Database
This database curates links between chemicals and genes. Its gene-to-gene pairs are inferred by rule, often only because both genes are linked to the same chemical, so the cited papers may not show a direct effect.

RPRM has its expression controlled by EGF [PMID 24758408]; NOG [PMID 27188386]; TP53 [PMID 16391388, 18778698].
RPRM is affected by (S)-naringenin [PMID 36235125]; 17beta-estradiol [PMID 19619570, 21185374, 24758408, 31614463]; 2,3,7,8-tetrachlorodibenzodioxine [PMID 19619570]; N(alpha)-methyl-L-tryptophan [PMID 31054353]; N,N,N',N'-tetrakis(2-pyridylmethyl)ethylenediamine [PMID 18778698]; Resveratrol [PMID 19167446]; Vitamin E [PMID 19244175]; aflatoxin B1 [PMID 27153756, 28458013]; all-trans-retinoic acid [PMID 23724009]; arsenite(3-) [PMID 23974009]; benzo[a]pyrene [PMID 27901495]; bisphenol A [PMID 36235125]; butanal [PMID 26079696]; coumestrol [PMID 19167446]; dorsomorphin [PMID 27188386]; entinostat [PMID 26272509, 27188386]; mercury dibromide [PMID 26272509, 27188386]; methylmercury chloride [PMID 28001369]; mifepristone [PMID 17584828]; p-chloromercuribenzoic acid [PMID 26272509, 27188386]; panobinostat [PMID 26272509, 27188386]; paracetamol [PMID 22230336]; pentanal [PMID 26079696]; phenylmercury acetate [PMID 26272509, 27188386]; sulforaphane [PMID 30529165, 31838189].
RPRM is affected by trichostatin A [PMID 24935251]; valproic acid [PMID 23179753, 24383497, 24935251, 25979313, 26272509, 27188386 and 2 more].